3-dehydro-4-methylzymosterol (cpd39907) in ModelSEED biochemistry

formula C28H44O, charge 0; SMILES CC(C)=CCC[C@@H](C)[C@H]1CC[C@H]2C3=C(CC[C@]12C)[C@@]1(C)CCC(=O)C(C)[C@@H]1CC3; InChIKey DBPZYKHQDWKORQ-MWEYQPRESA-N

Synonyms: (5alpha)-4-methylcholesta-8,24-dien-3-one; 4-methyl-5alpha-cholesta-8(9),24-dien-3-one; 4-methyl-5alpha-cholesta-8,24-dien-3-one

ChEBI 50593

Formed in:
- NADP + 4alpha-Methylzymosterol-4-carboxylate <=> NADPH + CO2 + 3-dehydro-4-methylzymosterol (rxn50188)
- NAD + 4alpha-Methylzymosterol-4-carboxylate <=> NADH + CO2 + 3-dehydro-4-methylzymosterol (rxn52412)